A compound

## Properties
Formula: C18H25N6O10P(C5H8O6PR)n(C5H8O6PR)n

## Reactions
S-Adenosyl-L-methionine + 7-[(3S)-3-Amino-3-carboxypropyl]-4-demethylwyosine in tRNA(Phe) <=> S-Adenosyl-L-homocysteine + this compound (R10498, EC 2.1.1.282)
this compound + 2-Oxoglutarate + Oxygen <=> 7-(2-Hydroxy-3-amino-3-carboxypropyl)wyosine in tRNA(Phe) + Succinate + CO2 (R10522, EC 1.14.11.42)
this compound + S-Adenosyl-L-methionine <=> 7-[(3S)-3-Amino-3-(methoxycarbonyl)propyl]wyosine in tRNA(Phe) + S-Adenosyl-L-homocysteine (R10586, EC 2.1.1.290)

This compound is 7-[(3S)-(3-Amino-3-carboxypropyl)]wyosine in tRNA(Phe).
KEGG compound C20649

## Comment
Generic compound in reaction hierarchy
3'-adjacent to the anticodon (position 37) in cytoplasmic tRNA(Phe) precursor

## Cross-references
PubChem: 172232373
